EPS15P1 (Homo sapiens): relations recorded in Comparative Toxicogenomics Database

EPS15P1 is affected by S-(1,2-dichlorovinyl)-L-cysteine [PMID 35811015]; Zinc deficiency [PMID 18356318]; lipopolysaccharide [PMID 35811015].